A KEGG ortholog group

Name of this ortholog: serine/arginine (SR)-type shuttling mRNA binding protein
KEGG ortholog K28506
Symbol: GBP2, HRB1
